Reaction: succinyl-CoA + L-arginine = N(2)-succinyl-L-arginine + H(+) + CoA
Mass and charge balanced.
Compounds:
- succinyl-CoA (MNXM1104774; chebi:57292), C25H35N7O19P3S, charge -5, SMILES CC(C)(COP(=O)([O-])OP(=O)([O-])OC[C@H]1O[C@@H](N2C=NC3=C2N=CN=C3N)[C@H](O)[C@@H]1OP(=O)([O-])[O-])[C@@H](O)C(=O)NCCC(=O)NCCSC(=O)CCC(=O)[O-]
- L-arginine (MNXM739527; chebi:32682), C6H15N4O2, charge 1, SMILES NC(=[NH2+])NCCC[C@H]([NH3+])C(=O)[O-]
- N(2)-succinyl-L-arginine (MNXM1756; chebi:58241), C10H17N4O5, charge -1, SMILES NC(=[NH2+])NCCC[C@H](NC(=O)CCC(=O)[O-])C(=O)[O-]
- H(+) (MNXM1; mnx:PROTON), H, charge 1, SMILES [H+]
- CoA (MNXM727276; chebi:57287), C21H32N7O16P3S, charge -4, SMILES CC(C)(COP(=O)([O-])OP(=O)([O-])OC[C@H]1O[C@@H](N2C=NC3=C2N=CN=C3N)[C@H](O)[C@@H]1OP(=O)([O-])[O-])[C@@H](O)C(=O)NCCC(=O)NCCS

The same reaction in each source database:
- BiGG: Coenzyme A + H+ + N2-Succinyl-L-arginine = L-Arginine + Succinyl-CoA
- KEGG: Succinyl-CoA + L-Arginine <=> CoA + N2-Succinyl-L-arginine
- MetaCyc: L-arginine + succinyl-CoA => H+ + N2-succinyl-L-arginine + coenzyme A
- Rhea: succinyl-CoA + L-arginine = N(2)-succinyl-L-arginine + CoA + H(+)
- ModelSEED: L-Arginine + Succinyl-CoA = CoA + H+ + N2-Succinyl-L-arginine
- VMH: Succinyl-CoA + L-arginine => h + Coenzyme A + N2-Succinyl-L-arginine

Names: Arginine succinyltransferase; succinyl-CoA:L-arginine N2-succinyltransferase; AOST; AstA; R00832; arginine N-succinyltransferase; arginine and ornithine N2-succinyltransferase; arginine n-succinyltransferase; arginine succinyltransferase; succinyl-CoA:L-arginine 2-N-succinyltransferase; rxn605_x; rxn605_v; rxn605_g
EC numbers: 2.3.1.109 (arginine N-succinyltransferase)
Source identifiers: BiGG AST, KEGG R00832, MetaCyc ARGININE-N-SUCCINYLTRANSFERASE-RXN, Rhea 15185, ModelSEED rxn00601, ModelSEED rxn32653, ModelSEED rxn32654, ModelSEED rxn33032, VMH AST
MetaNetX MNXR190716
